Ortholog: acyl-coenzyme A thioesterase 7
KEGG ortholog K17360
Symbol: ACOT7
EC: 3.1.2.2

[Reactions catalysed]
- Palmitoyl-CoA + H2O <=> CoA + Hexadecanoic acid (R01274)
- Stearoyl-CoA + H2O <=> CoA + Octadecanoic acid (R08174)
- Oleoyl-CoA + H2O <=> CoA + (9Z)-Octadecenoic acid (R08176)
- Linoleoyl-CoA + H2O <=> CoA + Linoleate (R08177)
- (9Z,12Z,15Z)-Octadecatrienoyl-CoA + H2O <=> CoA + (9Z,12Z,15Z)-Octadecatrienoic acid (R08178)
- gamma-Linolenoyl-CoA + H2O <=> CoA + (6Z,9Z,12Z)-Octadecatrienoic acid (R08181)
- Long-chain acyl-CoA + H2O <=> Long-chain fatty acid + CoA (R09450)

[Pathways]
- Fatty acid elongation (map00062)
- Biosynthesis of unsaturated fatty acids (map01040)
- Metabolic pathways (map01100)
- Biosynthesis of secondary metabolites (map01110)

[Functional classification]
- KEGG Orthology (KO) > Brite Hierarchies > Protein families: metabolism > Lipid biosynthesis proteins
- KEGG Orthology (KO) > Brite Hierarchies > Protein families: signaling and cellular processes > Exosome
- Enzymes > 3. Hydrolases > 3.1  Acting on ester bonds > 3.1.2  Thioester hydrolases > 3.1.2.2  palmitoyl-CoA hydrolase
- Lipid biosynthesis proteins > Fatty acid synthase > Component type
- Exosome > Exosomal proteins > Exosomal proteins of other body fluids (saliva and urine)

[Genes in model organisms]
- Homo sapiens (human): ACOT7
- Mus musculus (house mouse): Acot7
- Rattus norvegicus (rat): Acot7
- Danio rerio (zebrafish): acot7

[Cross-references]
- GO: 0052816

[References]
- Ellis JM et al. Acyl coenzyme A thioesterase 7 regulates neuronal fatty acid metabolism to prevent neurotoxicity. Mol Cell Biol 33:1869-82 (2013) doi:10.1128/MCB.01548-12
- Kuramochi Y et al. Characterization of mouse homolog of brain acyl-CoA hydrolase: molecular cloning and neuronal localization. Brain Res Mol Brain Res 98:81-92 (2002) doi:10.1016/S0169-328X(01)00323-0
